MNXR136656: 3_Hydroxybutyryl_CoA_hydratase

Reaction: M_3_Hydroxybutyryl_CoA (MNXM12160) = M_Crotonyl_Coa (MNXM12162) + H2O (WATER)
Not balanced or not checked.
Compounds:
- M_3_Hydroxybutyryl_CoA (MNXM12160; seedM:cpd16259)
- M_Crotonyl_Coa (MNXM12162; seedM:cpd16258)
- H2O (WATER; mnx:WATER), H2O, charge 0, SMILES [H]O[H]

The same reaction in each source database:
- ModelSEED rxn11380 (3_Hydroxybutyryl_CoA_hydratase; 3HBUTCOAH): H2O + M_Crotonyl_Coa = M_3_Hydroxybutyryl_CoA
